traumatic acid
Mus musculus, Comparative Toxicogenomics Database, MeSH C509089

Effects on cell and tissue processes:
- [Diquat affects carboxylic acid metabolic process] which results in decreased abundance of traumatic acid, in Kidney (PMID 36851058)
- [Heroin affects carboxylic acid metabolic process] which results in increased abundance of traumatic acid, in Liver (PMID 36502556)
